A biochemical reaction

## Equation
2 Reduced [2Fe-2S] ferredoxin + NADP+ + H+ <=> 2 Oxidized [2Fe-2S] ferredoxin + NADPH

## Compounds
- NADPH (C00005, C21H30N7O17P3)
- NADP+ (C00006, C21H29N7O17P3)
- H+ (C00080, H)
- Reduced [2Fe-2S] ferredoxin (C22150)
- Oxidized [2Fe-2S] ferredoxin (C22151)

Name of this reaction: [2Fe-2S]-ferredoxin:NADP+ oxidoreductase
KEGG reaction R12422

## Enzymes
- ferredoxin---NAD(P)+ reductase (naphthalene dioxygenase ferredoxin-specific) (EC 1.18.1.7)
